UBR2: pathway-derived functional interactions
Reactome functional interaction network. Organism: Homo sapiens.

- UBR2 acts on [catalysis, same complex, shared input] UBE2A.
- UBR2 acts on and is acted on by [catalysis, same complex, shared input] RPS27A, UBA52, UBB, UBC.
- UBR2 acts on and is acted on by [catalysis, shared input] BTRC, CCNF, CUL1, DTX3L, FBXL12, FBXL13, FBXL14, FBXL15, FBXL16, FBXL18, FBXL19, FBXL20, FBXL21P, FBXL22, FBXL3, FBXL4, FBXL5, FBXL7, FBXL8, FBXO10, FBXO11, FBXO15, FBXO17, FBXO2, FBXO21, FBXO22, FBXO27, FBXO30, FBXO31, FBXO32, FBXO4, FBXO40, FBXO41, FBXO44, FBXO6, FBXO7, FBXO9, FBXW10, FBXW11, FBXW12, FBXW2, FBXW4, FBXW5, FBXW7, FBXW8, FBXW9, HECTD2, HERC5, HERC6, HUWE1, LMO7, LONRF1, MIB2, MYLIP, NEDD4L, RBBP6, RBCK1, RBX1, RLIM, RNF114, RNF115, RNF144B, RNF19A, RNF19B, RNF213, RNF217, SIAH1, SIAH2, SKP1, SKP2, SMURF2, SPSB1, TRIM21, TRIM36, TRIM69, TRIP12, UNKL, WSB1, ZNRF1, ZNRF2.